A lipid-related gene of Escherichia coli K-12 (LIPID MAPS Proteome Database).

Summary: The lipopolysaccharide of Escherichia coli K-12 consists of two major components: the hydrophobic lipid A moiety inserted into the outer membrane and the phosphorylated core oligosaccharide . [More information is available at EcoCyc: EG11424].
KEGG pathways: Lipopolysaccharide biosynthesis; Metabolic pathways
GO function: O antigen ligase activity (IGI)
GO process: lipopolysaccharide core region biosynthetic process (IMP)
GO component: integral component of membrane (IEA); plasma membrane (IEA)

Name of this entry: waaL, O-antigen ligase (Escherichia coli K-12).